gly-pro-L (cpd11588) in ModelSEED biochemistry

formula C7H12N2O3, charge 0, mass 172.0

Synonyms: L-Proline, 1-glycyl-

Formed in:
- H2O [inside] + ATP [inside] + gly-pro-L [outside] => ADP [inside] + Phosphate [inside] + H+ [inside] + gly-pro-L [inside] (rxn05538, EC 3.A.1.5.-)
- H+ [outside] + gly-pro-L [outside] <=> H+ [inside] + gly-pro-L [inside] (rxn12576)
Consumed in:
- H2O + gly-pro-L <=> Glycine + L-Proline (rxn12638)